Lipopolysaccharide biosynthesis in Pseudomonas aeruginosa (strain UCBPP-PA14)

Class: Bacterial outer membrane biogenesis

Member: Phosphomannomutase/phosphoglucomutase, gene algC (PA14_70270), UniProt Q02E40, EC 5.4.2.2, 5.4.2.8
  alpha-D-mannose 1-phosphate = D-mannose 6-phosphate [RHEA:11140]
  alpha-D-glucose 1-phosphate = alpha-D-glucose 6-phosphate [RHEA:23536]
  Cofactors: Mg(2+)
Member: Bifunctional polymyxin resistance protein ArnA, gene arnA (PA14_18350), UniProt Q02R25, EC 2.1.2.13, 1.1.1.305
  UDP-alpha-D-glucuronate + NAD(+) = UDP-beta-L-threo-pentopyranos-4-ulose + CO2 + NADH [RHEA:24702]
  UDP-4-amino-4-deoxy-beta-L-arabinose + (6R)-10-formyltetrahydrofolate = UDP-4-deoxy-4-formamido-beta-L-arabinose + (6S)-5,6,7,8-tetrahydrofolate + H(+) [RHEA:24706]
  Function: Bifunctional enzyme that catalyzes the oxidative decarboxylation of UDP-glucuronic acid (UDP-GlcUA) to UDP-4-keto-arabinose (UDP-Ara4O) and the addition of a formyl group to UDP-4-amino-4-deoxy-L-arabinose (UDP-L-Ara4N) to form UDP-L-4-formamido-arabinose (UDP-L-Ara4FN). The modified arabinose is attached to lipid A and is required for resistance to polymyxin and cationic antimicrobial peptides.
  Evidence for the pathway: by sequence model
Member: UDP-4-amino-4-deoxy-L-arabinose--oxoglutarate aminotransferase, gene arnB (PA14_18370), UniProt Q02R23, EC 2.6.1.87
  UDP-4-amino-4-deoxy-beta-L-arabinose + 2-oxoglutarate = UDP-beta-L-threo-pentopyranos-4-ulose + L-glutamate [RHEA:24710]
  Cofactors: pyridoxal 5'-phosphate
  Evidence for the pathway: by sequence model
Member: Undecaprenyl-phosphate 4-deoxy-4-formamido-L-arabinose transferase, gene arnC (PA14_18360), UniProt Q02R24, EC 2.4.2.53
  UDP-4-deoxy-4-formamido-beta-L-arabinose + di-trans,octa-cis-undecaprenyl phosphate = 4-deoxy-4-formamido-alpha-L-arabinopyranosyl di-trans,octa-cis-undecaprenyl phosphate + UDP [RHEA:27722]
  Location: Cell inner membrane; Multi-pass membrane protein
  Evidence for the pathway: by sequence model
Member: Probable 4-deoxy-4-formamido-L-arabinose-phosphoundecaprenol deformylase ArnD, gene arnD (PA14_18340), UniProt Q02R26, EC 3.5.1.n3
  4-deoxy-4-formamido-alpha-L-arabinopyranosyl di-trans,octa-cis-undecaprenyl phosphate + H2O = 4-amino-4-deoxy-alpha-L-arabinopyranosyl di-trans,octa-cis-undecaprenyl phosphate + formate [RHEA:27734]
  Function: Catalyzes the deformylation of 4-deoxy-4-formamido-L-arabinose-phosphoundecaprenol to 4-amino-4-deoxy-L-arabinose-phosphoundecaprenol. The modified arabinose is attached to lipid A and is required for resistance to polymyxin and cationic antimicrobial peptides.
  Evidence for the pathway: by sequence model
Member: Probable 4-amino-4-deoxy-L-arabinose-phosphoundecaprenol flippase subunit ArnE, gene arnE (PA14_18320), UniProt Q02R28
  Location: Cell inner membrane; Multi-pass membrane protein
  Function: Translocates 4-amino-4-deoxy-L-arabinose-phosphoundecaprenol (alpha-L-Ara4N-phosphoundecaprenol) from the cytoplasmic to the periplasmic side of the inner membrane.
  Evidence for the pathway: by sequence model
Member: Probable 4-amino-4-deoxy-L-arabinose-phosphoundecaprenol flippase subunit ArnF, gene arnF (PA14_18310), UniProt Q02R29
  Location: Cell inner membrane; Multi-pass membrane protein
  Function: Translocates 4-amino-4-deoxy-L-arabinose-phosphoundecaprenol (alpha-L-Ara4N-phosphoundecaprenol) from the cytoplasmic to the periplasmic side of the inner membrane.
  Evidence for the pathway: by sequence model
Member: 2-dehydro-3-deoxyphosphooctonate aldolase, gene kdsA (PA14_17310), UniProt Q02RA8, EC 2.5.1.55
  D-arabinose 5-phosphate + phosphoenolpyruvate + H2O = 3-deoxy-alpha-D-manno-2-octulosonate-8-phosphate + phosphate [RHEA:14053]
  Location: Cytoplasm
  Evidence for the pathway: by sequence model
Member: 3-deoxy-manno-octulosonate cytidylyltransferase, gene kdsB (PA14_25530), UniProt Q02PE2, EC 2.7.7.38
  3-deoxy-alpha-D-manno-oct-2-ulosonate + CTP = CMP-3-deoxy-beta-D-manno-octulosonate + diphosphate [RHEA:23448]
  Location: Cytoplasm
  Evidence for the pathway: by sequence model
